Organism: Bacillus pumilus (strain SAFR-032)

Member: Phosphoenolpyruvate carboxykinase (ATP), gene pckA (BPUM_2687), UniProt A8FGH8, EC 4.1.1.49
  oxaloacetate + ATP = phosphoenolpyruvate + ADP + CO2 [RHEA:18617]
  Cofactors: Mn(2+)
  Location: Cytoplasm
  Function: Involved in the gluconeogenesis. Catalyzes the conversion of oxaloacetate (OAA) to phosphoenolpyruvate (PEP) through direct phosphoryl transfer between the nucleoside triphosphate and OAA.
  Evidence for the pathway: by sequence model
Member: Glucose-6-phosphate isomerase, gene pgi (BPUM_2802), UniProt A8FGU0, EC 5.3.1.9
  alpha-D-glucose 6-phosphate = beta-D-fructose 6-phosphate [RHEA:11816]
  Location: Cytoplasm
  Evidence for the pathway: by sequence model
Member: Triosephosphate isomerase, gene tpiA (BPUM_3055), UniProt A8FHJ2, EC 5.3.1.1
  D-glyceraldehyde 3-phosphate = dihydroxyacetone phosphate [RHEA:18585]
  Location: Cytoplasm
  Function: Involved in the gluconeogenesis. Catalyzes stereospecifically the conversion of dihydroxyacetone phosphate (DHAP) to D-glyceraldehyde-3-phosphate (G3P).
  Evidence for the pathway: by sequence model

Pathway: gluconeogenesis (carbohydrate biosynthesis) in Bacillus pumilus (strain SAFR-032).
